RHEA:78423: D-glucosamine(out) = D-glucosamine(in)

Left side:
- D-glucosamine [2-ammonio-2-deoxy-D-glucopyranose] (outside): CHEBI:58723; formula C6H14NO5, charge 1; SMILES [NH3+][C@H]1C(O)O[C@H](CO)[C@@H](O)[C@@H]1O
Right side:
- D-glucosamine [2-ammonio-2-deoxy-D-glucopyranose] (inside): CHEBI:58723; formula C6H14NO5, charge 1; SMILES [NH3+][C@H]1C(O)O[C@H](CO)[C@@H](O)[C@@H]1O
Reaction SMILES (left to right): [NH3+][C@H]1C(O)O[C@H](CO)[C@@H](O)[C@@H]1O>>[NH3+][C@H]1C(O)O[C@H](CO)[C@@H](O)[C@@H]1O
Status: approved, transport across a membrane, chemically balanced.

Enzymes curated in Swiss-Prot (6 proteins, 6 organisms):
- Plasmodium falciparum (isolate 3D7): HT1, Hexose transporter 1 (Q7KWJ5; physiological direction left-to-right; experimental; PMID:31996846)
- Plasmodium knowlesi: HT1, Hexose transporter 1 (Q8I762; physiological direction left-to-right; by similarity)
- Plasmodium vivax: HT1, Hexose transporter 1 (Q700M0; physiological direction left-to-right; by similarity)
- Plasmodium vivax (strain Brazil I): HT1, Hexose transporter 1 (A0A0J9SZQ5; physiological direction left-to-right; by similarity)
- Plasmodium yoelii yoelii: HT1, Hexose transporter 1 (Q7RR38; physiological direction left-to-right; by similarity)
- Toxoplasma gondii: GT1, Hexose transporter 1 (Q8MUM2; physiological direction left-to-right; by similarity)

Literature: PMID:12135767, PMID:31996846
